Pathway: glycerol degradation via glycerol kinase pathway
Organism: Rhizorhabdus wittichii (strain DSM 6014 / CCUG 31198 / JCM 15750 / NBRC 105917 / EY 4224 / RW1) (Sphingomonas wittichii)

Class: Polyol metabolism

Sub-pathway: sn-glycerol 3-phosphate from glycerol
Step 1 of 1: Glycerol kinase, gene glpK (Swit_4220), UniProt A5VE44, EC 2.7.1.30
  glycerol + ATP = sn-glycerol 3-phosphate + ADP + H(+) [RHEA:21644]
  Regulation: Inhibited by fructose 1,6-bisphosphate (FBP).
  Function: Key enzyme in the regulation of glycerol uptake and metabolism. Catalyzes the phosphorylation of glycerol to yield sn-glycerol 3-phosphate.
  Evidence for the pathway: by sequence model
